Organism: Homo sapiens

Regulation collected from pathway and interaction resources:
1. AR (Androgen receptor) regulates transcription of [this gene product] [HTRIdb; PMID 20610535]
2. FOXP3 (Forkhead box protein P3) regulates transcription of [this gene product] [HTRIdb; PMID 20554955]
3. Binding partners, no direction known: MRGBP [HINT, SPIKE; PMID 15647280, 16230350, 33961781, 17145710]; RUVBL2 [HINT, SPIKE; PMID 16230350, 33961781, 35271311, 17145710]; VPS72 [HINT, SPIKE; PMID 15647280, 33961781, 17145710]

Intercellular roles and location: intracellular

Target: EPC2
Identifier: Q52LR7
Protein name: Enhancer of polycomb homolog 2